Caption: TGF-β signaling cascade. TGF-β binds to RII and the resulting complex recruits and phosphorylates RI. The receptor complex also contains the auxiliary receptor endoglin. Activated RI transmits the signal to the nucleus through the Smad family of co-activators. First, RI phosphorylates R-Smads which then associate with Co-Smads, namely Smad4. The R-Smad/Co-Smad complex translocates to the nucleus to regulate TGF-β responsive genes. R-Smad, receptor dependent Smad; I-Smad, inhibitory Smad; Co-Smad, collaborator Smad; ALK1, R-I mutated in HHT2; Endoglin, auxiliary TGF-β receptor mutated in HHT1.
Paper: Hereditary Hemorrhagic Telangiectasia, a Vascular Dysplasia Affecting the TGF-β Signaling Pathway. Africa Fernández-L, et al. Clin Med Res. 2006 Mar;4(1):66-78. PMC1435660, F2
Pathway figure: TGFB signaling cascade
